Organism: Homo sapiens

Receptors in cell-cell communication lists:
1. TLR2 (Toll-like receptor 2): listed by ConnectomeDB2025, ICELLNET v2, LIANA consensus, NicheNet v2, connectomeDB2020; Innate immune: TLR; secreted ligand; PMID 26643105
2. TLR4 (Toll-like receptor 4): listed by ConnectomeDB2025, ICELLNET v2, LIANA consensus, NicheNet v2, connectomeDB2020; Innate immune: TLR; secreted ligand; PMID 26643105
3. CD44 (CD44 antigen): listed by CellTalkDB, ConnectomeDB2025, LIANA consensus, NicheNet v2; PMID 30157934, 25708025

Ligand: PRG4
Protein name: Proteoglycan 4